Organism: Homo sapiens

Complexes listed under this subunit:
RPAP1-RPB2-RPB3 complex: [this subunit], POLR2B, RPAP1 [CORUM, Compleat; PMID 15282305]

Subunit: POLR2C